Glycine Biosynthesis

Functional roles, each with the reactions it catalyses.

2-amino-3-ketobutyrate coenzyme A ligase (EC 2.3.1.29)
  Acetyl-CoA + Glycine <=> CoA + L-2-Amino-acetoacetate (rxn00274)
L-threonine 3-dehydrogenase (EC 1.1.1.103)
  NAD + L-Threonine <=> NADH + H+ + L-2-Amino-acetoacetate (rxn01068)
Low-specificity L-threonine aldolase (EC 4.1.2.5)
  L-Threonine <=> Glycine + Acetaldehyde (rxn00541)
Serine hydroxymethyltransferase (EC 2.1.2.1)
  H2O + Glycine + 5-10-Methylenetetrahydrofolate <=> L-Serine + Tetrahydrofolate (rxn00692)

Class: Amino Acids and Derivatives > Alanine, serine, and glycine